Organism: Caenorhabditis elegans

Components:
- glo-2 (Biogenesis of lysosome-related organelles complex 1 subunit 6, UniProt O01822)
- snpn-1 (SNAPIN protein homolog, UniProt O44445)
- mutd-1 (Biogenesis of lysosome-related organelles complex 1 subunit 5, UniProt Q18446)
- blos-1 (Biogenesis of lysosome-related organelles complex 1 subunit 1, UniProt Q22616)
- blos-4 (Biogenesis of lysosome-related organelles complex 1 subunit 4, UniProt Q22756)
- blos-2 (Biogenesis of lysosome-related organelles complex 1 subunit 2, UniProt Q95XD3)
- dsbn-1 (Dysbindin protein homolog, UniProt Q9XWQ1)

Evidence: biological system reconstruction evidence based on inference from background scientific knowledge used in manual assertion (ECO:0005547)
References: PMID 22916203

Complex: Bloc-1 complex
Complex Portal accession: CPX-479
Also called: Biogenesis of Lysosome-related Organelles Complex-1

Implicated in the formation and/or maturation of tubular vesicular intermediates between endosomes and lysosome-related organelles. Possible role in intracellular endosomal trafficking modulating SNARE localisation and activity. Involved in gut granule biogenesis.

Gene Ontology: BLOC complex (GO:0031082); positive regulation of gut granule assembly (GO:1904757); endosomal transport (GO:0016197)